hsa-miR-549a
Homo sapiens, miRTarBase

Content: experimentally tested microRNA to target interactions; genes are those of the organism named

Weak evidence from HITS-CLIP, PMID 19536157 (2):
TPCN2, TASOR2

Weak evidence from HITS-CLIP, PMID 23313552 (2):
MTDH, COPB2

Weak evidence from HITS-CLIP, PMID 23824327 (4):
- ATXN1L (ataxin 1 like)
- EDEM1 (ER degradation enhancing alpha-mannosidase like protein 1)
- CAPN13 (calpain 13)
- KIT (KIT proto-oncogene, receptor tyrosine kinase)

Weak evidence from HITS-CLIP, PMID 27418678 (1):
PCNP

Weak evidence from PAR-CLIP, PMID 20371350 (10):
- NBPF12 (NBPF member 12)
- NBPF10 (NBPF member 10)
- NBPF3 (NBPF member 3)
- NBPF11 (NBPF member 11)
- RMND5A (required for meiotic nuclear division 5 homolog A)
- RRAS2 (RAS related 2)
- URGCP-MRPS24 (URGCP-MRPS24 readthrough)
- NBPF1 (NBPF member 1)
- NBPF15 (NBPF member 15)
- NBPF14 (NBPF member 14)

Weak evidence from PAR-CLIP, PMID 21572407 (7):
PAPOLG, MARCHF6, PPP2CB, MRPL58, ZNF460, TAOK1, MPRIP

Weak evidence from PAR-CLIP, PMID 22012620 (4):
- ADIPOR2 (adiponectin receptor 2)
- CACUL1 (CDK2 associated cullin domain 1)
- GNL1 (G protein nucleolar 1)
- TMEM41B (transmembrane protein 41B)

Weak evidence from PAR-CLIP, PMID 22100165 (4):
- ADH5 (alcohol dehydrogenase 5 (class III), chi polypeptide)
- ANKRD17 (ankyrin repeat domain 17)
- IQGAP2 (IQ motif containing GTPase activating protein 2)
- MAP3K2 (mitogen-activated protein kinase kinase kinase 2)

Weak evidence from PAR-CLIP, PMID 22291592 (4):
GOT1 ZNF708 TRIM25 PTCHD4

Weak evidence from PAR-CLIP, PMID 23446348 (2):
GLUL, RPL7L1

Weak evidence from PAR-CLIP, PMID 23592263 (3):
- ATXN1 (ataxin 1)
- MIEF1 (mitochondrial elongation factor 1)
- RIMOC1 (RAB7A interacting MON1-CCZ1 complex subunit 1)

Weak evidence from PAR-CLIP, PMID 23708386 (1):
- EIF3M (eukaryotic translation initiation factor 3 subunit M)

Weak evidence from PAR-CLIP, PMID 24398324 (1):
- PPP1R15B (protein phosphatase 1 regulatory subunit 15B)

Weak evidence from PAR-CLIP, PMID 26701625 (3):
- GDF15 (growth differentiation factor 15)
- GMEB2 (glucocorticoid modulatory element binding protein 2)
- SLC25A6 (solute carrier family 25 member 6)

Weak evidence from PAR-CLIP, PMID 27292025 (2):
DNASE2, TSR1
